BRL 41992
Oryctolagus cuniculus, Comparative Toxicogenomics Database, MeSH C072126

Interactions in context:
- BRL 41992 binds to and results in decreased activity of ADRA2A protein (PMID 8397342)
